1 reaction in ModelSEED biochemistry, ordered through shared intermediates.

1. rxn46656 | unnamed reaction | O2 + 2 H+ + 2 Reduced-ferredoxins + 1-Linoleoyl-L-Phosphatidate <=> 2 H2O + 2 Oxidized-ferredoxins + 1-Alpha-Linolenoyl-L-Phosphatidate

These steps belong to the MetaCyc pathway α-linolenate biosynthesis II (cyanobacteria).
Classes: α-Linolenate Biosynthesis; Unsaturated Fatty Acid Biosynthesis; Fatty Acid Biosynthesis; Fatty Acid and Lipid Biosynthesis